Organism: Homo sapiens

Steps:

(1) Oxidation/reduction
Equation: Propanoyl-CoA + NADH + CO2 <=> NAD+ + (S)-Methyl-malonate semialdehyde + CoA
Takes place in: cell
Catalysed by: ALDH6A1
Where:
  Propanoyl-CoA = propionyl-CoA
  (S)-Methyl-malonate semialdehyde = (S)-methylmalonaldehydic acid
  CoA = coenzyme A

Members (1): ALDH6A1

Pathway: NAD+ + CoA + (S)-Methyl-malonate semialdehyde => NADH + Propanoyl-CoA + CO2 ( Valine,Leucine and Isoleucine degradation )
INOH (Pathway Commons 12) MI0036644